Chondroitin sulfate biosynthesis in Drosophila pseudoobscura pseudoobscura (Fruit fly)

Class: Glycan metabolism

Member: Xylosyltransferase Oxt, gene Oxt, UniProt Q5QQ53, EC 2.4.2.26
  L-seryl-[protein] + UDP-alpha-D-xylose = 3-O-(beta-D-xylosyl)-L-seryl-[protein] + UDP + H(+) [RHEA:50192]
  Cofactors: Ca(2+), Mn(2+), Mg(2+)
  Location: Endoplasmic reticulum membrane; Single-pass type II membrane protein. Golgi apparatus membrane; Single-pass type II membrane protein
  Function: Catalyzes the first step in biosynthesis of glycosaminoglycan. Transfers D-xylose from UDP-D-xylose to specific serine residues of the core protein.
